Hemoglobin subunit theta-1 (gene HBQ1, UniProt P09105, HMDBP08649, locus 16p13.3); also called Hemoglobin theta-1 chain, Theta-1-globin

Organism: Homo sapiens
General function: Involved in iron ion binding
Domains: Globin (PF00042)

Associated metabolites
Heme

Gene Ontology
Component: hemoglobin complex; macromolecular complex; protein complex
Function: cation binding; iron ion binding; heme binding; oxygen binding; transition metal ion binding; ion binding; binding; metal ion binding
Process: gas transport; oxygen transport; transport; establishment of localization

References
PMID 15489334, PMID 11157797, PMID 16728641, PMID 3422341, PMID 3408475, PMID 2569721